# Solifenacin (INN)
KEGG drug D08522

## Properties
- Formula: C23H26N2O2
- Exact mass: 362.1994
- Mol weight: 362.46

## Efficacy
- Overactive bladder agent, Muscarinic acetylcholine receptor antagonist

## Targets
- CHRM3

## Pathways of the targets
- Calcium signaling pathway (hsa04020)
- Neuroactive ligand-receptor interaction (hsa04080)
- Cholinergic synapse (hsa04725)

## Metabolism
- Enzyme: CYP3A4

## Class
- Neuropsychiatric agent
- DG01491  Muscarinic cholinergic receptor antagonist
- Metabolizing enzyme substrate
- DG01633  CYP3A/CYP3A4 substrate
- DG02913  CYP3A4 substrate

## Classification
- Anatomical Therapeutic Chemical (ATC) classification > G GENITO URINARY SYSTEM AND SEX HORMONES > G04 UROLOGICALS > G04B UROLOGICALS > G04BD Drugs for urinary frequency and incontinence > G04BD08 Solifenacin
- Drug groups > Neuropsychiatric agent > DG01491  Muscarinic cholinergic receptor antagonist > DG00481  Solifenacin
- Drug groups > Metabolizing enzyme substrate > DG01633  CYP3A/CYP3A4 substrate > DG02913  CYP3A4 substrate > DG00481  Solifenacin
- Target-based classification of drugs > G Protein-coupled receptors > Rhodopsin family > Acetylcholine (muscarinic) > CHRM3
- Drug metabolizing enzymes and transporters [br08309.html] > Drug metabolizing enzymes

## Comment
- ATC code: G04BD08
- Chemical structure group: DG00481
- Product (DG00481): D01269<JP/US>

## Cross-references
- CAS: 242478-37-1
- PubChem: 96025207
- LigandBox: D08522
- J-GLOBAL: J1.594.869H
